Pathway figure: Reaction scheme of simplified leucine degradation pathways , (B) reaction scheme of biosynthetic pathway of TTMP from acetoin
Paper: Nutty-like flavor production by Corynbacterium glutamicum 1220T from enzymatic soybean hydrolysate. Effect of encapsulation and storage on the nutty flavoring quality. Hoda H.M. Fadel, et al. J Adv Res. 2018 Mar;10:31-38. PMC6057445, F2

Caption: (A) Reaction scheme of simplified leucine degradation pathways , (B) reaction scheme of biosynthetic pathway of TTMP from acetoin .
